# Potassium lactate Drug Metabolism (SMP0130574, PW132242)

Organism: Homo sapiens
Category: Metabolite Pathway / Metabolic

## Proteins
Solute carrier organic anion transporter family member 1B1 (SLCO1B1, Q9Y6L6)

## Compounds and other labels in the diagram
Liver; Potassium

## Description
Potassium lactate is a drug that is not metabolized by the human body as determined by current research and biotransformer analysis. Potassium lactate passes through the liver and is then excreted from the body mainly through the kidney.

## References
PMID 29126136, PMID 10358072, PMID 10601278, PMID 10644574